Pathway figure: CSC-associated AKT/TSPYL5/PTEN loop signaling pathway
Paper: Targeting therapy-resistant lung cancer stem cells via disruption of the AKT/TSPYL5/PTEN positive-feedback loop. In-Gyu Kim, et al. Commun Biol. 2021;4:778. PMC8222406, F10
Automatic matches of the figure's words to Homo sapiens gene names (unchecked): EGFR, TSPYL5, PTEN, ALDH1A1, ALDH1A3, CD44
Automatic matches of the figure's words to Mus musculus gene names (unchecked): Egfr, Tspyl5, Pten, Aldh1a1, Aldh1a3, Cd44

Caption: TSPYL5-mediated signaling pathway, which regulates the expression of ALDH1, CD44, and PTEN, enforces cancer stemness in a positive feedback manner. It is initiated by AKT-dependent phosphorylation of TSPYL5, followed by suppression of PTEN expression and consequent activation of AKT. TSPYL5 is a critical component of the CSC-associated loop signaling pathway. On the other hand, TSPYL5-depleted cells by promoter methylation or protein degradation are hard to maintain cancer stemness, resulting in high sensitivity to radio- or chemotherapy. Therefore, the strategies for TSPYL5 depletion, which can disrupt the self-renewal program of CSCs, can be novel methods for cancer treatment.
